Tbxa2r, thromboxane A2 receptor (Rattus norvegicus)

Lipid-related gene in the LIPID MAPS Proteome Database (LMP012440). Gene ID 24816. UniProt P34978.

Alternate names: thromboxane A2 receptor; TXR2; TXA2-R; Thromboxane receptor; prostanoid TP receptor;
Map Location: 7q11
Summary: binds thromboxane and induces an increase in cytosolic Ca2+ levels; may play a role renal electrolyte metabolism; may mediate vascular smooth muscle cell contraction and proliferation [RGD, Feb 2006]
Function: Receptor for thromboxane A2 (TXA2), a potent stimulator of platelet aggregation. The activity of this receptor is mediated by a G-protein that activates a phosphatidylinositol-calcium second messenger system. In the kidney, the binding of TXA2 to glomerular TP receptors causes intense vasoconstriction. Activates phospholipase C and adenylyl cyclase.
Similarity: Belongs to the G-protein coupled receptor 1 family
Subcellular Location: Cell membrane; Multi-pass membrane protein.
Subunit: Interacts with RPGRIP1L. Interacts with GNB2L1/RACK1; the interaction regulates TBXA2R cell surface expression (By similarity)
Tissue Specificity: In the brain, expressed in all types of glial cells. In the kidney, expressed in the mesangial cells of the glomerulus, smooth muscle cells of the renal arterioles, and in transitional cell epithelium of renal pelvis.
KEGG pathways: Calcium signaling pathway; Neuroactive ligand-receptor interaction; Platelet activation
Reactome pathways: Class A/1 (Rhodopsin-like receptors); Eicosanoid ligand-binding receptors; G alpha (12/13) signalling events; G alpha (q) signalling events; Gastrin-CREB signalling pathway via PKC and MAPK; GPCR downstream signaling; GPCR ligand binding; Hemostasis; Platelet activation, signaling and aggregation; Prostanoid ligand receptors; Signal amplification; Signaling by GPCR; Signal Transduction; Thromboxane signalling through TP receptor
GO function: thromboxane receptor activity (IDA)
GO process: inflammatory response (IEA); positive regulation of angiogenesis (IDA); positive regulation of blood pressure (IMP); positive regulation of cytosolic calcium ion concentration (IDA); positive regulation of smooth muscle contraction (IEA); positive regulation of vasoconstriction (IMP); response to drug (IEP); response to lipopolysaccharide (IEA); response to nutrient (IEP); second-messenger-mediated signaling (IEA); water homeostasis (TAS)
GO component: acrosomal vesicle (IDA); integral component of membrane (IEA); plasma membrane (IEA)
Domains: G protein-coupled receptor, rhodopsin-like; GPCR, rhodopsin-like, 7TM; Prostanoid receptor; Thromboxane receptor